EC 5.2.1.10: 2-chloro-4-carboxymethylenebut-2-en-1,4-olide isomerase

Other names: 2-chlorocarboxymethylenebutenolide isomerase; chlorodienelactone isomerase
Class: Isomerases (EC 5.-.-.-) > Cis-trans-isomerases (EC 5.2.-.-) > Cis-trans isomerases (EC 5.2.1.-)
Reaction catalysed:
- cis-2-chloro-4-carboxymethylenebut-2-en-1,4-olide = trans-2-chloro-4-carboxymethylenebut-2-en-1,4-olide
Rhea reactions: cis-2-chloro-4-carboxymethylenebut-2-en-1,4-olide = trans-2-chloro-4-carboxymethylenebut-2-en-1,4-olide (RHEA:10924)
